Dmt-NMe-Ala-Aba-Gly-NH2
Rattus norvegicus, Comparative Toxicogenomics Database, MeSH C569763

Dmt-NMe-Ala-Aba-Gly-NH2 binds to protein:
- Oprd1 (PMID 21978284)

Interactions in context:
- [Dmt-NMe-Ala-Aba-Gly-NH2 binds to OPRD1 protein] which results in increased phosphorylation of MAPK1 protein (PMID 21978284)
- [Dmt-NMe-Ala-Aba-Gly-NH2 binds to OPRD1 protein] which results in increased phosphorylation of MAPK3 protein (PMID 21978284)
